Pathway figure: Scenario tree illustrating the different events in the pathway of ASF release which includes events in the country of origin and the country of destination
Paper: Wild boar trade and African swine fever risk of introduction into new territories: A quantitative release assessment with retrospective data of wild boar shipments to France and Spain (2010–2017). Ferran Jori, et al. One Health. 2025 Dec;21(NA). PMC12482638, F2

Caption: Scenario tree illustrating the different events in the pathway of ASF release which includes events in the country of origin and the country of destination. There two scenarios leading to a situation of wild boars being transported infected: Scenario 1 which considers that wild boars (WB) are loaded in the transport truck during the incubation period and Scenario 2, which considers that wild boars are loaded healthy and become infected with ASF remains in the transport truck
